Regulon: NorR regulon
Species: Ralstonia eutropha JMP134
Database: RegPrecise 3
Biological process: Nitrosative stress response
Effector: Nitric oxide
Regulator family: Fis
Regulator locus tag: Reut_B5057
Regulog: NorR - Ralstonia
Regulator type: Transcription factor
Regulation mode: activator (repressor)
Size: 3 genes in 2 operons
Method: comparative genomics reconstruction; positions are relative to the first gene's start codon

Regulated operons:
- norA-norB. Sites: TAGGGTCATAAATACCTTA at -151 (score 5.1); ACGGGTAAATTACACCGCG at -132 (score 4.8); GTGGGTGAATTATACCGTT at -106 (score 4.6). Genes: norA (Reut_B5056): Nitric oxide-dependent regulator DnrN or NorA; norB (Reut_B5055): Nitric-oxide reductase (EC 1.7.99.7), quinol-dependent.
- norR. Sites: AACGGTATAATTCACCCAC at -55 (score 4.6); CGCGGTGTAATTTACCCGT at -29 (score 4.8). Genes: norR (Reut_B5057): anaerobic nitric oxide reductase transcription regulator, Fis family.
